Reaction: Phosphoenolpyruvate + H2O + N-Butanoylmannosamine <-> Phosphate + N-Butanoylneuraminate (SABIO-RK)

Campylobacter jejuni: N-acetylneuraminate synthase (EC 2.5.1.56), neuB1 (Q7BC51). Source: Characterization of N-acetylneuraminic acid synthase isoenzyme 1 from Campylobacter jejuni (PMID 15200387).
  N-Butanoylmannosamine + H2O + Phosphoenolpyruvate => Phosphate + N-Butanoylneuraminate; pH 8, 37 °C; kcat/Km(N-Butanoylmannosamine) 3.833 M^-1 s^-1, kcat 0.05833 s^-1, Km(N-Butanoylmannosamine) 0.015 M, concentration(N-Butanoylmannosamine) 0.0125 M, concentration(Phosphoenolpyruvate) 0.0125 M